# Scribble_complex_DLG3-LLGL2_variant
Type: complex
Organism: Homo sapiens
Identifier: SIGNOR-C504
Members: SCRIB, LLGL2, DLG3

Curated causal relations that act on it:
1. DLG3 (MAGUK scaffold protein DLG3) is a component of Scribble_complex_DLG3-LLGL2_variant (complex).
  Evidence (PMID 23397623; Homo sapiens): The Scribble polarity complex or module is one of the three polarity modules that regulate cell polarity in multiple epithelia including blood-tissue barriers. This protein complex is composed of Scribble, Lethal giant larvae (Lgl) and Discs large (Dlg), which are well conserved across species from fruitflies and worms to mammals.
2. LLGL2 (LLGL scribble cell polarity complex component 2) is a component of Scribble_complex_DLG3-LLGL2_variant (complex).
  Evidence (PMID 23397623; Homo sapiens): The Scribble polarity complex or module is one of the three polarity modules that regulate cell polarity in multiple epithelia including blood-tissue barriers. This protein complex is composed of Scribble, Lethal giant larvae (Lgl) and Discs large (Dlg), which are well conserved across species from fruitflies and worms to mammals.
3. SCRIB (Protein scribble homolog) is a component of Scribble_complex_DLG3-LLGL2_variant (complex).
  Evidence (PMID 23397623; Homo sapiens): The Scribble polarity complex or module is one of the three polarity modules that regulate cell polarity in multiple epithelia including blood-tissue barriers. This protein complex is composed of Scribble, Lethal giant larvae (Lgl) and Discs large (Dlg), which are well conserved across species from fruitflies and worms to mammals.